NMNAT2 (Homo sapiens): relations recorded in Comparative Toxicogenomics Database
This database curates links between chemicals and genes. Its gene-to-gene pairs are inferred by rule, often only because both genes are linked to the same chemical, so the cited papers may not show a direct effect.

NMNAT2 has its expression controlled by NOG [PMID 27188386].
NMNAT2 has its state changed by AQP7 [PMID 11972053, 32406909]; AQP9 [PMID 11972053, 19341753, 32406909]; AS3MT [PMID 28537708, 32406909]; CTSL [PMID 23968587, 32406909]; GSTO1 [PMID 16930657, 32406909]; PNP [PMID 12928150, 19248796, 32406909]; SLCO1B1 [PMID 16479312, 32406909].
NMNAT2 is affected by 2-methylcholine [PMID 21179406]; 2-palmitoylglycerol [PMID 37199045]; Aflatoxin B2 alpha [PMID 30157460]; BKM120 [PMID 36139627]; CGP 52608 [PMID 28238834]; Copper [PMID 20971185]; N(alpha)-methyl-L-tryptophan [PMID 31054353]; aflatoxin B1 [PMID 27153756, 32234424]; aristolochic acid A [PMID 33212167]; arsenite(3-) [PMID 23974009, 32406909]; benzo[a]pyrene [PMID 27901495, 30157460]; benzo[e]pyrene [PMID 30157460]; cadmium atom [PMID 23369406]; calcitriol [PMID 21592394]; carbamazepine [PMID 25979313]; cisplatin [PMID 21791302]; dorsomorphin [PMID 27188386]; ethanol [PMID 28986285]; folic acid [PMID 21867686]; methapyrilene [PMID 30157460]; panobinostat [PMID 21791302, 26272509, 27188386]; pentanal [PMID 26079696]; propanal [PMID 26079696]; silicon dioxide [PMID 25895662]; sotorasib [PMID 36139627].
NMNAT2 is affected by sunitinib [PMID 31533062]; testosterone [PMID 21592394]; trametinib [PMID 36139627]; trichostatin A [PMID 24935251, 26272509, 27188386]; triclosan [PMID 30510588]; valproic acid [PMID 23179753, 24383497, 24935251, 25192806, 25979313, 26272509 and 3 more]; vorinostat [PMID 26272509, 27188386].
NMNAT2 is in a complex with G3BP1; RORA.